Kinetic measurements of one enzymatic reaction
SARS coronavirus: nucleoside-triphosphatase (EC 3.6.1.15).
  forward direction; rate law Michaelis-Menten; recombinant; pH 6.6, 25 °C; concentration(dUTP) 0 to 0.003 M, kcat 14.8 s^-1, kcat/Km(dUTP) 1.59e+04 M^-1 s^-1, concentration(unknown compound) 8e-09 M, Km(dUTP) 0.00093 M

Reaction: H2O + dUTP <-> Phosphate + dUDP (SABIO-RK)